Regulator: ENO3
Type: protein
Organism: Homo sapiens
Identifier: P13929
Protein name: Beta-enolase

Targets:
1. ENO3 up-regulates the quantity of phosphonatoenolpyruvate (small molecule) by chemical modification. PMID 29767008
2. ENO3 down-regulates the quantity of 2-phosphonato-D-glycerate(3-) (small molecule) by chemical modification. PMID 29767008